Organism: Leptolyngbya boryana (Plectonema boryanum)

Member: Light-dependent protochlorophyllide reductase, gene por, UniProt O66148, EC 1.3.1.33
  chlorophyllide a + NADP(+) = protochlorophyllide a + NADPH + H(+) [RHEA:11132]
  Function: Phototransformation of protochlorophyllide (Pchlide) to chlorophyllide (Chlide).

Pathway: chlorophyll biosynthesis (porphyrin-containing compound metabolism) in Leptolyngbya boryana (Plectonema boryanum).
